Proteomic analysis of human prostate cancer PC-3M-1E8 cells and PC-3M-2B4 cells of same origin but with different metastatic potential
Proteomic analysis of human prostate cancer PC-3M-1E8 cells and PC-3M-2B4 cells of same origin but with different metastatic potential. Shujiang Zhang, et al. PLoS One. 2018;13(10):e0206139. PMC6209233, Fig 9

The differentially expressed proteins were mapped as green [–].

Text mining of the figure suggests these Homo sapiens genes: PLTP, LPL, UCP1, ILK, UBC, AQP7
